RTL8C (Homo sapiens): relations recorded in Comparative Toxicogenomics Database

RTL8C is affected by 2,3,7,8-tetrachlorodibenzodioxine [PMID 20106945, 21632981]; N(alpha)-methyl-L-tryptophan [PMID 31054353]; Resveratrol [PMID 23557933]; Vitamin E [PMID 19244175]; acrylamide [PMID 32763439]; aflatoxin B1 [PMID 21641981, 27153756]; benzo[a]pyrene [PMID 22228805, 22316170, 27901495, 32417428]; bisphenol A [PMID 29275510]; chloropicrin [PMID 28476498]; doxorubicin [PMID 29803840]; ivermectin [PMID 32959892]; potassium dichromate [PMID 23718831]; temozolomide [PMID 31758290]; thimerosal [PMID 27188386]; tunicamycin [PMID 22378314]; valproic acid [PMID 23179753, 29154799].